Lesiczka2024 - Genome-scale Metabolic Model Midichloria mitochondrii (BioModels MODEL2404170001): Carbon fixation pathways in prokaryotes
Organism: Candidatus Midichloria mitochondrii
12 reactions and 12 genes.
The model assigns no subsystems; reactions are grouped by the KEGG pathway of their KEGG reaction, so a group may be only a fragment of its pathway.

1. Acetyl-CoA C-acetyltransferase, EC 2.3.1.9
   2 Acetyl-CoA ⇌ Acetoacetyl-CoA + CoA  (cytosol)
   Genes: Ir9_Mm_01352 or Ir9_Mm_01353

2. Acetyl-CoA carboxylase, EC 6.4.1.2
   Acetyl-CoA + ATP + Bicarbonate → ADP + H+ + Malonyl CoA + Phosphate  (cytosol)
   Genes: Ir9_Mm_00203

3. Aconitase (half-reaction A, Citrate hydro-lyase), EC 4.2.1.3
   Citrate ⇌ Cis-Aconitate + H2O  (cytosol)
   Genes: Ir9_Mm_00197

4. Aconitase (half-reaction B, Isocitrate hydro-lyase), EC 4.2.1.3
   Cis-Aconitate + H2O ⇌ Isocitrate  (cytosol)
   Genes: Ir9_Mm_00197

5. Isocitrate dehydrogenase (NADP), EC 1.1.1.42
   Isocitrate + NADP+ ⇌ 2-Oxoglutarate + CO2 + NADPH  (cytosol)
   Genes: Ir9_Mm_00614

6. Fumarase, EC 4.2.1.2
   Fumarate + H2O ⇌ L-Malate  (cytosol)
   Genes: Ir9_Mm_00273

7. Malate dehydrogenase, EC 1.1.1.299, 1.1.1.37
   L-Malate + NAD+ ⇌ H+ + NADH + Oxaloacetate  (cytosol)
   Genes: Ir9_Mm_01366

8. Methylenetetrahydrofolate dehydrogenase (NADP), EC 1.5.1.5
   5,10-Methylenetetrahydrofolate + NADP+ ⇌ 5,10-Methenyltetrahydrofolate + NADPH  (cytosol)
   Genes: Ir9_Mm_00376

9. Methenyltetrahydrofolate cyclohydrolase, EC 1.5.1.15, 3.5.4.9
   H2O + 5,10-Methenyltetrahydrofolate ⇌ 10-Formyltetrahydrofolate + H+  (cytosol)
   Genes: Ir9_Mm_00376

10. Pyruvate,phosphate dikinase., EC 2.7.9.1
   ATP + Phosphate + Pyruvate → AMP + H+ + Phosphoenolpyruvate + Diphosphate  (cytosol)
   Genes: Ir9_Mm_01138

11. Succinate dehydrogenase, EC 1.3.5.1
   FADH2 + Fumarate → FAD + Succinate  (cytosol)
   Genes: Ir9_Mm_01193

12. Succinyl-CoA synthetase (ADP-forming), EC 6.2.1.5
   ATP + CoA + Succinate ⇌ ADP + Phosphate + Succinyl-CoA  (cytosol)
   Genes: Ir9_Mm_00322 or (Ir9_Mm_00321 and Ir9_Mm_00322)